4 reactions in ModelSEED biochemistry, ordered through shared intermediates.

1. L-Tryptophan:2-oxoglutarate aminotransferase (rxn00483): 2-Oxoglutarate + L-Tryptophan <=> L-Glutamate + Indolepyruvate. EC 2.6.1.27
2. 3-(indol-3-yl)pyruvate carboxy-lyase [(2-indol-3-yl)acetaldehyde-forming] (rxn01450): H+ + Indolepyruvate <=> CO2 + Indoleacetaldehyde. EC 4.1.1.43, 4.1.1.74
3. indole-3-ethanol:NAD+ oxidoreductase (rxn01938): NAD + Tryptophol <=> NADH + H+ + Indoleacetaldehyde. EC 1.1.1.190; dG'0 6.9 +/- 0.3 kcal/mol (eQuilibrator)
4. L-Tryptophan:phenylpyruvate aminotransferase (rxn01002): L-Tryptophan + Phenylpyruvate <=> L-Phenylalanine + Indolepyruvate. EC 2.6.1.28

These steps belong to the MetaCyc pathway L-tryptophan degradation VIII (to tryptophol).
Classes: L-tryptophan Degradation; Proteinogenic Amino Acid Degradation; Amino Acid Degradation; Degradation/Utilization/Assimilation